N-acetylmuramate degradation in Clostridium botulinum (strain Hall / ATCC 3502 / NCTC 13319 / Type A)

Class: Amino-sugar metabolism

Member: N-acetylmuramic acid 6-phosphate etherase, gene murQ (CBO1343), UniProt A5I1H8, EC 4.2.1.126
  N-acetyl-D-muramate 6-phosphate + H2O = N-acetyl-D-glucosamine 6-phosphate + (R)-lactate [RHEA:26410]
  Function: Specifically catalyzes the cleavage of the D-lactyl ether substituent of MurNAc 6-phosphate, producing GlcNAc 6-phosphate and D-lactate.
  Evidence for the pathway: by sequence model
